Temiverine hydrochloride hydrate (JAN)
KEGG drug D01926
Also called: Urespan (TN)

Properties
* Formula: C24H35NO3. HCl. H2O
* Exact mass: 439.2489
* Mol weight: 440.01

Efficacy
* Overactive bladder agent

Cross-references
* CAS: 791115-04-3
* PubChem: 7848988
* ChEBI: 32189
* LigandBox: D01926
